Pathway figure: Hypoxic microenvironment in cancer: molecular mechanisms and therapeutic interventions
Paper: Hypoxic microenvironment in cancer: molecular mechanisms and therapeutic interventions. Zhou Chen, et al. Signal Transduct Target Ther. 2023;8:70. PMC9935926, F5
Possible Mus musculus genes, matched automatically to the figure's text: Stat3, Mtor, Hif1a, pk

Caption: Hypoxia remodels CTL immune effect. HIF-1α in CTL is upgraded by TCR-PKC and Ca2+/calcineurin, PI3K/mTOR, NF-κB, NF-κB, JAK-STAT3, MAPK pathway. Deletion of pVHL impaired HIF-1α degradation. HIF-1α and HIF-1β dimerization stimulates downstream factor expression, such as perforin, IFN-γ, TNF-α, which can enhance the antitumor efficacy of CTL. However, some experiments elaborate the opposite results. Hypoxia inhibits the expression of IFN-γ, TNF-α, granzyme B, IL-2, perforin and NKG2D, while promoting PD-L1,PD-1 and CTLA-4 expression. CTL increases glucose uptake via GLUT1, which is metabolized to lactate by glycolytic enzymes PK and LDH. Lactate acidifies the TME, which inhibits CTL activation
